Reaction: 6-oxoprostaglandin E1 + AH2 = 6-oxoprostaglandin F1alpha + A
Not balanced or not checked.

The same reaction in each source database:
- ModelSEED: 6-Keto-PGF1a + A = 6-Keto-PGE1 + AH2

Names: R05059

Source identifiers: ModelSEED rxn06841
MetaNetX MNXR135390
